Caption: Main metabolic pathway of chlorogenic acids. Dietary chlorogenic acids is hydrolyzed into quinic acid, caffeic and ferulic acid, and further metabolized in small intestine and colon before entering into blood stream (Adapted from reherence Zhao et al., 2012) [].
Paper: Do Coffee Polyphenols Have a Preventive Action on Metabolic Syndrome Associated Endothelial Dysfunctions? An Assessment of the Current Evidence. Kazuo Yamagata. Antioxidants (Basel). 2018 Feb;7(2):26. PMC5836016, Figure 3
Pathway figure: Main metabolic pathway of chlorogenic acids
